# LCOR (ligand dependent nuclear receptor corepressor)

Organism: Homo sapiens
Source: OmniPath curated transcription factor targets

Targets, with the resources that list them (2):
- CDH1 (cadherin 1): CollecTRI, DoRothEA, TRRUST; PMID 22277651
- CDKN1A (cyclin dependent kinase inhibitor 1A): CollecTRI, DoRothEA, TRRUST; PMID 22277651
